OptFlux repository model iLC915: Arginine and proline metabolism
Organism: Komagataella phaffii GS115
24 reactions and 17 genes.

1. Non enzymatic
   L-Glutamate 5-semialdehyde_C5H9NO3 ⇌ (S)-1-Pyrroline-5-carboxylate_C5H7NO2 + H2O_H2O  (mitochondria)

2. L-Glutamate 5-semialdehyde:NAD+ oxidoreductase
   L-Glutamate 5-semialdehyde_C5H9NO3 + H2O_H2O + NAD+_C21H28N7O14P2 ⇌ L-Glutamate_C5H9NO4 + H+_H + NADH_C21H29N7O14P2  (mitochondria)
   Genes: PAS_chr2-1_0853 or PAS_chr4_0254

3. N2-Acetyl-L-ornithine:L-glutamate N-acetyltransferase
   N-Acetylornithine_C7H14N2O3 + L-Glutamate_C5H9NO4 → L-Ornithine_C5H12N2O2 + N-Acetyl-L-glutamate_C7H11NO5  (mitochondria)
   Genes: PAS_chr3_0176

4. ATP:N-acetyl-L-glutamate 5-phosphotransferase
   ATP_C10H16N5O13P3 + N-Acetyl-L-glutamate_C7H11NO5 → ADP_C10H15N5O10P2 + N-Acetyl-L-glutamate 5-phosphate_C7H12NO8P  (mitochondria)
   Genes: PAS_chr2-1_0168

5. N-Acetyl-L-glutamate-5-semialdehyde:NADP+ 5-oxidoreductase
   N-Acetyl-L-glutamate 5-phosphate_C7H12NO8P + NADPH_C21H30N7O17P3 + H+_H → Orthophosphate_H3PO4 + N-Acetyl-L-glutamate 5-semialdehyde_C7H11NO4 + NADP+_C21H29N7O17P3  (mitochondria)
   Genes: PAS_chr2-1_0168

6. N2-Acetyl-L-ornithine:2-oxoglutarate aminotransferase
   N-Acetyl-L-glutamate 5-semialdehyde_C7H11NO4 + L-Glutamate_C5H9NO4 → N-Acetylornithine_C7H14N2O3 + 2-Oxoglutarate_C5H6O5  (mitochondria)
   Genes: PAS_chr4_0645

7. Acetyl-CoA:L-glutamate N-acetyltransferase
   L-Glutamate_C5H9NO4 + Acetyl-CoA_C23H38N7O17P3S → CoA_C21H36N7O16P3S + N-Acetyl-L-glutamate_C7H11NO5  (mitochondria)
   Genes: PAS_chr1-4_0215

8. L-proline:(acceptor) oxidoreductase
   L-Proline_C5H9NO2 + NAD+_C21H28N7O14P2 → (S)-1-Pyrroline-5-carboxylate_C5H7NO2 + H+_H + NADH_C21H29N7O14P2  (mitochondria)
   Genes: PAS_chr1-3_0269

9. L-Glutamate-5-semialdehyde:NADP+ 5-oxidoreductase (phosphorylationg)
   L-Glutamyl 5-phosphate_C5H10NO7P + NADPH_C21H30N7O17P3 + H+_H → Orthophosphate_H3PO4 + L-Glutamate 5-semialdehyde_C5H9NO3 + NADP+_C21H29N7O17P3  (cytoplasm)
   Genes: PAS_chr4_0665

10. Non enzymatic
   L-Glutamate 5-semialdehyde_C5H9NO3 ⇌ H2O_H2O + (S)-1-Pyrroline-5-carboxylate_C5H7NO2  (cytoplasm)

11. L-Proline:NADP+ 5-oxidoreductase
   NADH_C21H29N7O14P2 + (S)-1-Pyrroline-5-carboxylate_C5H7NO2 + H+_H → NAD+_C21H28N7O14P2 + L-Proline_C5H9NO2  (cytoplasm)
   Genes: PAS_chr4_0398

12. trans-4-Hydroxy-L-proline:NAD+ 5-oxidoreductase
   NAD+_C21H28N7O14P2 + trans-4-Hydroxy-L-proline_C5H9NO3 → L-1-Pyrroline-3-hydroxy-5-carboxylate_C5H7NO3 + NADH_C21H29N7O14P2 + H+_H  (cytoplasm)
   Genes: PAS_chr4_0398

13. L-1-Pyrroline-3-hydroxy-5-carboxylate:NAD+ oxidoreductase
   L-1-Pyrroline-3-hydroxy-5-carboxylate_C5H7NO3 + NAD+_C21H28N7O14P2 + 2 H2O_H2O → NADH_C21H29N7O14P2 + L-erythro-4-Hydroxyglutamate_C5H9NO5 + H+_H  (cytoplasm)
   Genes: PAS_chr2-1_0853 or PAS_chr4_0254

14. L-erythro-4-Hydroxyglutamate:2-oxoglutarate aminotransferase
   2-Oxoglutarate_C5H6O5 + L-erythro-4-Hydroxyglutamate_C5H9NO5 → L-Glutamate_C5H9NO4 + D-4-Hydroxy-2-oxoglutarate_C5H6O6  (cytoplasm)
   Genes: PAS_chr4_0645

15. ATP:L-glutamate 5-phosphotransferase
   L-Glutamate_C5H9NO4 + ATP_C10H16N5O13P3 → ADP_C10H15N5O10P2 + L-Glutamyl 5-phosphate_C5H10NO7P  (cytoplasm)
   Genes: PAS_chr3_0294

16. D-4-Hydroxy-2-oxoglutarate glyoxylate-lyase
   D-4-Hydroxy-2-oxoglutarate_C5H6O6 → Glyoxylate_C2H2O3 + Pyruvate_C3H4O3  (cytoplasm)

17. L-Proline,2-oxoglutarate:oxygen oxidoreductase (4-hydroxylating)
   2-Oxoglutarate_C5H6O5 + L-Proline_C5H9NO2 + Oxygen_O2 ⇌ trans-4-Hydroxy-L-proline_C5H9NO3 + CO2_CO2 + Succinate_C4H6O4  (cytoplasm)

18. Urea:carbon-dioxide ligase (ADP-forming)
   CO2_CO2 + Urea_CH4N2O + ATP_C10H16N5O13P3 → ADP_C10H15N5O10P2 + Orthophosphate_H3PO4 + Urea-1-carboxylate_C2H4N2O3  (cytoplasm)
   Genes: PAS_chr4_0173

19. urea-1-carboxylate amidohydrolase
   H2O_H2O + Urea-1-carboxylate_C2H4N2O3 → 2 NH3_NH3 + 2 CO2_CO2  (cytoplasm)
   Genes: PAS_chr4_0173

20. N2-Acetyl-L-ornithine amidohydrolase
   N-Acetylornithine_C7H14N2O3 + H2O_H2O → L-Ornithine_C5H12N2O2 + Acetate_C2H4O2  (cytoplasm)
   Genes: PAS_chr1-1_0129

21. L-ornithine carboxy-lyase (putrescine-forming)
   L-Ornithine_C5H12N2O2 → Putrescine_C4H12N2 + CO2_CO2  (cytoplasm)
   Genes: PAS_chr3_0417

22. L-Ornithine:2-oxo-acid aminotransferase
   L-Ornithine_C5H12N2O2 + 2-Oxoglutarate_C5H6O5 → L-Glutamate_C5H9NO4 + L-Glutamate 5-semialdehyde_C5H9NO3  (cytoplasm)
   Genes: PAS_chr3_0410

23. Carbamoyl-phosphate:L-ornithine carbamoyltransferase
   L-Ornithine_C5H12N2O2 + Carbamoyl phosphate_CH4NO5P → L-Citrulline_C6H13N3O3 + Orthophosphate_H3PO4  (cytoplasm)
   Genes: PAS_chr3_0623

24. L-Arginine amidinohydrolase
   H2O_H2O + L-Arginine_C6H14N4O2 → L-Ornithine_C5H12N2O2 + Urea_CH4N2O  (cytoplasm)
   Genes: PAS_chr2-2_0288 or PAS_chr4_0684

Genes: PAS_chr4_0665, PAS_chr2-1_0168, PAS_chr1-1_0129, PAS_chr4_0173, PAS_chr3_0176, PAS_chr3_0294, PAS_chr3_0417, PAS_chr2-2_0288, PAS_chr4_0684, PAS_chr2-1_0853, PAS_chr4_0254, PAS_chr4_0398, PAS_chr1-3_0269, PAS_chr1-4_0215, PAS_chr3_0410, PAS_chr4_0645, PAS_chr3_0623